Organism: Natronomonas pharaonis (strain ATCC 35678 / DSM 2160 / CIP 103997 / JCM 8858 / NBRC 14720 / NCIMB 2260 / Gabara) (Halobacterium pharaonis)

Member: Diphthine synthase, gene dphB (NP_1884A), UniProt Q3IS55, EC 2.1.1.98
  2-[(3S)-amino-3-carboxypropyl]-L-histidyl-[translation elongation factor 2] + 3 S-adenosyl-L-methionine = diphthine-[translation elongation factor 2] + 3 S-adenosyl-L-homocysteine + 3 H(+) [RHEA:36415]
  Evidence for the pathway: by sequence model

Pathway: peptidyl-diphthamide biosynthesis (protein modification) in Natronomonas pharaonis (strain ATCC 35678 / DSM 2160 / CIP 103997 / JCM 8858 / NBRC 14720 / NCIMB 2260 / Gabara) (Halobacterium pharaonis).
